Category: Polycystic Ovary Syndrome
Organism: Homo sapiens
Source: DisGeNet, disease

Members (142):
- ABCB6, ADAMTS7, ADARB1, ADGRD2, AKR1C1, AKR1C2, AKR1C3, ANLN, ARHGAP23, ARHGAP30, ASPM, ATF1, AZGP1, BAX, BBOF1, BCL11A, BCL2, BLOC1S3, BMP15, CAMK2D, CARMIL3, CCNB1, CCNE2, CDC6, CDH15, CEP55, CGB8, CIMAP1B, CKS2, CLDN4, CMTR2, CNTROB, CYP19A1, DACT3, DCBLD2, DDX54, DLG4, DMD, DUX4L5, ELAVL3, EMSY, ERRFI1, FBXO44, FGF18, FLT4, FOXP3, FSHR, FUT7, GAB1, GDF9
- GNAS, GP1BB, HACD1, HELLS, HMMR, HOOK3, HSD3B1, HSD3B2, IGHG1, IL34, INS, IQCC, ISYNA1, JSRP1, KICS2, KRT3, LARP4, LEP, LHB, LIF, LIFR, LMNA, LPCAT2, LRATD1, LSM5, LTK, MAD2L1, MANEA, MAPK8IP3, MAPRE3, MGAT5B, MORN1, MTNR1B, MYBL1, NMNAT3, NOP53, NPB, NRG1, PBK, PDE3B, PDLIM4, PLEKHG5, PNPLA2, PRKD2, PTAFR, PTCRA, PTGER3, PWWP2B, RAB2A, RACGAP1
- RASL10B, RBP4, REXO1, RHPN1, RP2, RPL37A, RRM2, RUNX3, S100A7A, S100P, SAP30L, SCNN1A, SCT, SFTPC, SOX15, SPATA21, SPTBN4, SRD5A1, SRSF10, STAR, TAB1, TBX1, TCF15, TEAD2, TFRC, THAP3, TMEFF2, TMEM151A, TMEM151B, TMF1, TNPO2, TNRC6B, TONSL, TOP2A, TRPV6, TTK, TTLL9, UBE2H, ZMYM5, ZNF205, ZNF430, ZSWIM9